# UDP-4-amino-4-deoxy-L-arabinose-oxoglutarate aminotransferase
KEGG ortholog K07806
Symbol: arnB, pmrH
EC: 2.6.1.87

Reactions catalysed
UDP-L-Ara4O + L-Glutamate <=> UDP-L-Ara4N + 2-Oxoglutarate (R07659)

Pathways
O-Antigen nucleotide sugar biosynthesis (map00541)
Metabolic pathways (map01100)
Biosynthesis of nucleotide sugars (map01250)
Cationic antimicrobial peptide (CAMP) resistance (map01503)
Two-component system (map02020)

Modules
Und-P-alpha-L-Ara4N biosynthesis, UDP-Glc => UDP-L-Ara4FN => Und-P-alpha-L-Ara4N (M00761)

Functional classification
KEGG Orthology (KO) > Brite Hierarchies > Protein families: metabolism > Amino acid related enzymes
Enzymes > 2. Transferases > 2.6  Transferring nitrogenous groups > 2.6.1  Transaminases > 2.6.1.87  UDP-4-amino-4-deoxy-L-arabinose aminotransferase
Amino acid related enzymes > Aminotransferase (transaminase) > Others

Genes in model organisms
Escherichia coli K-12 MG1655: arnB
Pseudomonas aeruginosa PAO1: arnB

Cross-references
COG: COG0399

References
Breazeale SD et al. Origin of lipid A species modified with 4-amino-4-deoxy-L-arabinose in polymyxin-resistant mutants of Escherichia coli. An aminotransferase (ArnB) that generates UDP-4-deoxyl-L-arabinose. J Biol Chem 278:24731-9 (2003) doi:10.1074/jbc.M304043200
